Regulon: NtrC regulon
Species: Marinomonas sp. MWYL1
Database: RegPrecise 3
Biological process: Nitrogen assimilation
Effector: Phosphorylated NtrB, signal histidine kinase
Regulator family: Fis
Regulator locus tag: Mmwyl1_0734
Regulog: NtrC - Oceanospirillales/Alteromonadales
Regulator type: Transcription factor
Regulation mode: activator (repressor)
Size: 5 genes in 3 operons
Method: comparative genomics reconstruction; positions are relative to the first gene's start codon

Regulated operons:
- glnK-amtB. Site: CGCACCAAGTTAACGCA at -208 (score 4.5). Genes: glnK (Mmwyl1_3656): Nitrogen regulatory protein P-II; amtB (Mmwyl1_3657): Ammonium transporter.
- glnA. Sites: CGCACCAACATGGAACA at -252 (score 4.3); TGATCTAAAATGGTGCA at -221 (score 4.8). Genes: glnA (Mmwyl1_0736): Glutamine synthetase type I (EC 6.3.1.2).
- ntrB-ntrC. Site: TGCACTATAATTGTGCA at -74 (score 5.4). Genes: ntrB (Mmwyl1_0735): Nitrogen regulation protein NR(II) (EC 2.7.3.-); ntrC (Mmwyl1_0734): Nitrogen regulation protein NR(I), Fis family.
